SETMAR: pathway-derived functional interactions
Reactome functional interaction network. Organism: Homo sapiens.

- SETMAR is acted on by [expression control] SIX5.